UDP-N-acetyl-alpha-D-glucosamine biosynthesis in Cronobacter sakazakii (strain ATCC BAA-894) (Enterobacter sakazakii)

Class: Nucleotide-sugar biosynthesis

Sub-pathway: N-acetyl-alpha-D-glucosamine 1-phosphate from alpha-D-glucosamine 6-phosphate (route II)
Step 2 of 2: Bifunctional protein GlmU, gene glmU (ESA_04002), UniProt A7MMY0, EC 2.7.7.23, 2.3.1.157
  alpha-D-glucosamine 1-phosphate + acetyl-CoA = N-acetyl-alpha-D-glucosamine 1-phosphate + CoA + H(+) [RHEA:13725]
  N-acetyl-alpha-D-glucosamine 1-phosphate + UTP + H(+) = UDP-N-acetyl-alpha-D-glucosamine + diphosphate [RHEA:13509]
  Cofactors: Mg(2+)
  Location: Cytoplasm
  Function: Catalyzes the last two sequential reactions in the de novo biosynthetic pathway for UDP-N-acetylglucosamine (UDP-GlcNAc). The C-terminal domain catalyzes the transfer of acetyl group from acetyl coenzyme A to glucosamine-1-phosphate (GlcN-1-P) to produce N-acetylglucosamine-1-phosphate (GlcNAc-1-P), which is converted into UDP-GlcNAc by the transfer of uridine 5-monophosphate (from uridine 5-triphosphate), a reaction catalyzed by the N-terminal domain.
  Evidence for the pathway: by sequence model

Sub-pathway: UDP-N-acetyl-alpha-D-glucosamine from N-acetyl-alpha-D-glucosamine 1-phosphate
Step 1 of 1: Bifunctional protein GlmU, gene glmU (ESA_04002), UniProt A7MMY0, EC 2.7.7.23, 2.3.1.157
  alpha-D-glucosamine 1-phosphate + acetyl-CoA = N-acetyl-alpha-D-glucosamine 1-phosphate + CoA + H(+) [RHEA:13725]
  N-acetyl-alpha-D-glucosamine 1-phosphate + UTP + H(+) = UDP-N-acetyl-alpha-D-glucosamine + diphosphate [RHEA:13509]
  Cofactors: Mg(2+)
  Location: Cytoplasm
  Evidence for the pathway: by sequence model
